EC 2.4.1.4: amylosucrase (BRENDA) (part 3 of 6)
Reaction: sucrose + [(1->4)-alpha-D-glucosyl]n = D-fructose + [(1->4)-alpha-D-glucosyl]n+1

Protein in Deinococcus geothermalis: gene dgas [Emond 2008a]; strain DSM 11300 [Jung 2009]; strain DSM 11300, gene dgas [Seo 2009]; studied in [Seo 2012a, Guerin 2012, Liu 2012, Kim 2011b]; Dgeo_0572 (Q1J0W0) (gene dgas) [Cho 2011, Seo 2016]; Dgeo_0572 (Q1J0W0) [Tian 2018, Letona 2017, Rha 2019a, Rha 2019b, Chin 2020, Seo 2020, Lee 2018, Jang 2018]
Reaction and mechanism in Deinococcus geothermalis: sucrose + [(1->4)-alpha-D-glucosyl]n = D-fructose + [(1->4)-alpha-D-glucosyl]n+1 (DgAS binds the furanoid tautomers of fructose through a weak network of interactions to enable turanose formation. Such topology at subsite +1 is likely favoring other possible fructose binding modes as reported for Neisseria polysaccharea NpAS in agreement with the higher amount of trehalulose formed by DgAS. Residues Glu326 and Asp284 of DgAS are the general acid/base and the nucleophile, respectively, involved in the formation of the beta-glucosyl intermediate occurring in the alpha-retaining mechanism) [Guerin 2012]
Natural substrates and products in Deinococcus geothermalis: amylosucrase is a transglucosidase that catalyses the synthesis of an amylose-type polymer from sucrose, an abundant agro-resource [Emond 2008a]; the enzyme catalyze the synthesis of an alpha-(1,4)-linked glucan polymer from sucrose instead of an expensive activated sugar, such as ADP- or UDP-glucose [Jung 2009]; sucrose + [(1->4)-alpha-D-glucosyl]n -> D-fructose + [(1->4)-alpha-D-glucosyl]n+1 [Cho 2011, Guerin 2012, Kim 2011b]; amylosucrase synthesizes alpha-1,4-glucans using sucrose as a sole substrate [Seo 2016]
Substrates and products in Deinococcus geothermalis: the purified recombinant enzyme produces an alpha-glucan at 50°C, with an average degree of polymerization of 45 and a polymerization yield of 76% [Emond 2008a]; the hydrolysis reaction is not a rate-limiting step to perform transglycosylation in rDGAS [Jung 2009]; sucrose + salicin -> D-fructose + alpha-D-glucopyranosyl-(1,4)-salicin (synthesis of salicin glycosides with sucrose serving as the glucopyranosyl donor and salicin as the acceptor molecule, DGAS specifically synthesizes only one salicin transglycosylation product; product: product determination by NMR and TLC) [Jung 2009]; arbutin-alpha-glucoside exhibits inhibitory activities of on mushroom tyrosinase and the melanin production in human melanoma cells [Seo 2009]; sucrose + arbutin -> D-fructose + alpha-D-glucopyranosyl-(1,4)-arbutin (i.e. 4-hydroxyphenyl beta-glucopyranoside, a glycosylated hydroquinone, maximum yield of bioconversion of arbutin to arbutin-alpha-glucoside are 83.5% and 43.5% at 35°C in donor to acceptor ratios of 1:0.5 and 1:1, respectively; product: product identification by TLC and NMR analysis, product structure, overview) [Seo 2009]; sucrose + hydroquinone -> D-fructose + hydroquinone-O-alpha-D-glucopyranoside [Seo 2012a]; NMR product analysis, overview [Cho 2011]; sucrose + (+)-catechin -> D-fructose + (+)-catechin-3'-O-alpha-D-glucopyranoside [Cho 2011, Seo 2020]; sucrose + maltose -> D-fructose + maltotriose (the enzyme also produces (+)-catechin maltooligosaccharides) [Cho 2011]; sucrose + [(1->4)-alpha-D-glucosyl]n -> D-fructose + [(1->4)-alpha-D-glucosyl]n+1 (a phenolic aglycone compound can also act an acceptor molecule of ASase transglycosylation activity) [Cho 2011]; synthesis of sucrose isomers turanose and trehalulose from sucrose in the presence of fructose by DgAS, turanose binding site structure, overview [Guerin 2012]; sucrose + [(1->4)-alpha-D-glucosyl]n -> D-fructose + [(1->4)-alpha-D-glucosyl]n+1 [Liu 2012]; enzymatic production of trehalose from sucrose using amylosucrase and maltooligosyltrehalose synthase-trehalohydrolase, overview [Kim 2011b]; n sucrose -> [(1->4)-alpha-D-glucosyl]n + n fructose (45% polymerization products, additionally ASase catalyzes reactions with 8% isomerization products and 71% hydrolysis products) [Tian 2018]; sucrose + isoquercetin -> D-fructose + isoquercitrin-glucoside (isoquercitrin i.e. quercetin-3-O-beta-D-glucoside) [Rha 2019a]; sucrose + isoquercitrin-diglucoside -> D-fructose + isoquercitrin-triglucoside (isoquercitrin i.e. quercetin-3-O-beta-D-glucoside) [Rha 2019a]
Substrates and products in Deinococcus geothermalis: sucrose + isoquercitrin-glucoside -> D-fructose + isoquercitrin-diglucoside (isoquercitrin i.e. quercetin-3-O-beta-D-glucoside) [Rha 2019a]; sucrose + quercetin -> D-fructose + isoquercitrin (isoquercitrin i.e. quercetin-3-O-beta-D-glucoside) [Rha 2019a]; sucrose + 4'-hydroxyflavanone -> D-fructose + ? (3-OH and 7-OH positions of the mono-hydroxyflavones and -hydroxyflavanones are resistant to transglycosylation by Deinococcus geothermalis amylosucrase, whereas the 6-OH and 4'-OH positions of the mono-hydroxyflavones and mono-hydroxyflavanones exhibit relatively strong transglycosylation reactivities with the glucose donors released from sucrose by amylosucrase from Deinococcus geothermalis. The 6-OH position is considerably more reactive (54fold higher kcat) than the 4'-OH position in both hydroxyflavones and hydroxyflavanones. Further, the transglycosylation reactions with di- and tri-hydroxyflavones and hydroxyflavanones are also investigated and observed to exhibit similar results to those observed for the mono-hydroxyflavones and mono-hydroxyflavanones molecules) [Rha 2019b]; sucrose + 6-hydroxyflavanone -> D-fructose + ? (3-OH and 7-OH positions of the mono-hydroxyflavones and -hydroxyflavanones are resistant to transglycosylation by Deinococcus geothermalis amylosucrase, whereas the 6-OH and 4'-OH positions of the mono-hydroxyflavones and -hydroxyflavanones exhibit relatively strong transglycosylation reactivities with the glucose donors released from sucrose by amylosucrase from Deinococcus geothermalis. The 6-OH position is considerably more reactive (54fold higher kcat) than the 4'-OH position in both hydroxyflavones and hydroxyflavanones. Further, the transglycosylation reactions with di- and tri-hydroxyflavones and hydroxyflavanones are also investigated and observed to exhibit similar results to those observed for the mono-hydroxyflavones and mono-hydroxyflavanones molecules) [Rha 2019b]; luteolin transglucosylation activity in Corynebacterium glutamicum amylosucrase (cDGAS) is 10% higher than that in the Corynebacterium glutamicum enzyme expressed in Escherichia coli (eDGAS) [Chin 2020]; sucrose + (+)-catechin-3'-O-alpha-D-glucopyranoside -> D-fructose + (+)-catechin-3'-O-alpha-D-maltoside [Seo 2020]; sucrose + alpha-D-glucopyranosyl-(1->4)-salicin -> D-fructose + alpha-D-glucopyranosyl-(1->4)-alpha-D-glucopyranosyl-(1->4)-salicin [Seo 2020]; sucrose + arbutin -> D-fructose + 4-hydroxyphenyl beta-maltoside [Seo 2020]
Substrates and products in Deinococcus geothermalis: sucrose + baicalein -> D-fructose + baicalein 6-O-alpha-D-glucopyranoside [Seo 2020]; sucrose + daidzein diglucoside -> D-fructose + daidzein triglucoside [Seo 2020]; sucrose + daidzin -> D-fructose + daidzein diglucoside [Seo 2020]; sucrose + hydroquinone -> D-fructose + hydroquinone alpha-glucopyranoside [Seo 2020]; sucrose + isoquercitrin -> D-fructose + isoquercitrin glucoside [Seo 2020]; sucrose + isoquercitrin diglucoside -> D-fructose + isoquercitrin triglucoside [Seo 2020]; sucrose + isoquercitrin glucoside -> D-fructose + isoquercitrin diglucoside [Seo 2020]; sucrose + luteolin -> D-fructose + luteolin-4'-O-alpha-D-glucopyranoside [Seo 2020]; sucrose + salicin -> D-fructose + alpha-D-glucopyranosyl-(1->4)-salicin [Seo 2020]; sucrose + catechol -> D-fructose + catechol glucoside [Lee 2018]; sucrose + hydroquinone -> D-fructose + hydroquinone alpha-glucoside [Lee 2018]; sucrose + resorcinol -> D-fructose + resorcinol glucoside [Lee 2018]; sucrose + 6,7-dihydroxyflavone -> D-fructose + ? (56% conversion) [Jang 2018]; sucrose + apigenin -> D-fructose + ? (19.6% conversion) [Jang 2018]; sucrose + baicalein -> D-fructose + ? (59% conversion) [Jang 2018]; sucrose + homoorientin -> D-fructose + ? (57.0% conversion) [Jang 2018]; sucrose + isorhoifolin -> D-fructose + isorhoifolin-4'-O-alpha-D-glucopyranoside (1.8% conversion) [Jang 2018]; sucrose + luteolin -> D-fructose + luteolin-4'-O-alpha-D-glucopyranoside (86.0% conversion) [Jang 2018]
Activators (+) in Deinococcus geothermalis: the hydroquinone transglycosylation yield is improved by addition of antioxidants [Seo 2012a]
KM in Deinococcus geothermalis: 1.31 mM for 6-hydroxyflavanone (pH 7.0, 45°C) [Rha 2019b]; 3.9 mM for 6-hydroxyflavanone (pH 5.0, 45°C) [Rha 2019b]; 4.67 mM for 4'-hydroxyflavanone (pH 7.0, 45°C) [Rha 2019b]; 9.07 mM for 4'-hydroxyflavanone (pH 5.0, 45°C) [Rha 2019b]
kcat in Deinococcus geothermalis: 0.0038 s-1 for 4'-hydroxyflavanone (pH 5.0, 45°C) [Rha 2019b]; 0.015 s-1 for 4'-hydroxyflavanone (pH 7.0, 45°C) [Rha 2019b]; 0.71 s-1 for 6-hydroxyflavanone (pH 5.0, 45°C) [Rha 2019b]; 0.84 s-1 for 6-hydroxyflavanone (pH 7.0, 45°C) [Rha 2019b]
kcat/KM in Deinococcus geothermalis: 0.0005 mM-1 s-1 for 4'-hydroxyflavanone (pH 5.0, 45°C) [Rha 2019b]; 0.0032 mM-1 s-1 for 4'-hydroxyflavanone (pH 7.0, 45°C) [Rha 2019b]; 0.1835 mM-1 s-1 for 6-hydroxyflavanone (pH 5.0, 45°C) [Rha 2019b]; 0.6943 mM-1 s-1 for 6-hydroxyflavanone (pH 7.0, 45°C) [Rha 2019b]
Specific activity in Deinococcus geothermalis: 44 µmol/min/mg (purified recombinant enzyme) [Emond 2008a]; 3.8 µmol/min/mg (sucrose hydrolysis, purified recombinant GST-tagged DgAS, pH 7.0, 37°C) [Kim 2011b]; 5 µmol/min/mg (sucrose hydrolysis, purified recombinant detagged DgAS, pH 7.0, 37°C) [Kim 2011b]
Function in Deinococcus geothermalis: evolution (the enzyme belongs to the glycohydrolase family 13, GH13) [Guerin 2012]; the catalytic domain A of DgAS adopts the typical (alpha/alpha)8-barrel of the GH family 13 [Guerin 2012]; physiological function (amylosucrases are sucrose-utilizing alpha-transglucosidases that naturally catalyze the synthesis of alpha-glucans, linked exclusively through alpha-1,4-linkages. Side products and in particular sucrose isomers such as turanose and trehalulose are also produced by these enzymes) [Guerin 2012]; evolution (amylosucrase is a kind of glucosyltransferases belonging to the glycoside hydrolase family 13) [Liu 2012]; dynamics and unfolding properties of the enzyme by the gauss network model and the anisotropic network model, overview [Liu 2012]
Variants in Deinococcus geothermalis: construction of chimeric enzymes using gene dgas and gene npas from Neisseria polysaccharea by overlap extension polymerase chain reaction, the mutants show altered polymerization activity and thermostability. Three-dimensional modeling structure and molecular dynamics of mutant DGAS-B, quaternary structure [Seo 2016]
Subunits in Deinococcus geothermalis: three-dimensional modelling, overview [Emond 2008a]; x * 73000, recombinant His6-tagged enzyme, SDS-PAGE [Seo 2012a]; homodimer (three-dimensional structure and dimer interface analysis. The quaternary organization is likely to participate in the enhanced thermal stability of the protein. Structure comparison with the amylosucrase from Neisseria polysaccharea, overview) [Guerin 2012]; x * 73214, sequence calculation, x * 73000, recombinant detagged enzyme, SDS-PAGE [Kim 2011b]; the active pocket in the enzyme is surrounded by A, B, and B' domains. The A domain serves as a catalytic domain and has the typical (beta/alpha)8-barrel structure of the GH13 family. The B' domain includes oligosaccharide binding sites, and both the B and B' domains of the enzyme contain acceptor subsites (+2, +3, +4, +5, and +6) [Seo 2016]; dimer [Tian 2018, Seo 2020]
Molecular weight in Deinococcus geothermalis: 73000 Da (x * 73000, recombinant His6-tagged enzyme, SDS-PAGE) [Seo 2012a]; 73000 Da (x * 73214, sequence calculation, x * 73000, recombinant detagged enzyme, SDS-PAGE) [Kim 2011b]; 73214 Da (x * 73214, sequence calculation, x * 73000, recombinant detagged enzyme, SDS-PAGE) [Kim 2011b]
pH optimum in Deinococcus geothermalis: 7 (assay at) [Emond 2008a, Seo 2012a, Cho 2011, Guerin 2012, Kim 2011b]; 8 (recombinant enzyme) [Jung 2009]; 7 [Seo 2009, Rha 2019a]; 7-8 (wild-type enzyme) [Seo 2016]; 7 (recombinant chimeric enzyme DGAS-B) [Seo 2016]; 8 [Tian 2018, Chin 2020, Seo 2020]; 7 (highest yield with hydroquinone (98% conversion) or resorcinol (43.6% conversion) as substrate) [Lee 2018]; 8 (highest yield with catechol (60.6% conversion) as substrate) [Lee 2018]; 8 (assay at) [Jang 2018]
pH range in Deinococcus geothermalis: 5.5-9.5 (activity range, wild-type and mutant enzymes, profile overview) [Seo 2016]
Temperature optimum in Deinococcus geothermalis: 50 °C (recombinant enzyme) [Emond 2008a]; 47 °C (recombinant enzyme) [Jung 2009]; 35 °C (arbutin alpha-glucoside synthesis) [Seo 2009]; 45 °C (sucrose hydrolysis) [Seo 2009]; 45 °C (assay at) [Cho 2011]; 50 °C (sucrose isomer synthesis) [Guerin 2012]; 37 °C (assay at) [Kim 2011b, Jang 2018]; 30-55 °C (recombinant chimeric enzymes) [Seo 2016]; 40 °C (assay at, wild-type enzyme) [Seo 2016]; 45 °C [Tian 2018, Rha 2019a, Rha 2019b]; 40 °C [Chin 2020]; 50 °C [Seo 2020]; 35 °C (substrate: resorcinol or catechol) [Lee 2018]; 40 °C (substrate: hydroquinone) [Lee 2018]
Temperature range in Deinococcus geothermalis: 20-57 °C (recombinant enzyme, activity range, 80% of maximal activity at 35-45°C, 20% at 50°C, temperature profile, overview) [Jung 2009]; 35-45 °C [Seo 2009]
Thermal stability in Deinococcus geothermalis: 50 °C (purified recombinant enzyme, half-life is 26 h, denaturation kinetics, overview) [Emond 2008a]; 55 °C (DGAS shows a half-life of 6.8 h at 55°C) [Jung 2009]; the quaternary organization is likely to participate in the enhanced thermal stability of the protein [Guerin 2012]; 50-62 °C (half-lives of mutant DGAS-B are 30.70 and 3.39 min at 50°C and 55°C, respectively, whereas that of the wild-type DGAS is 65.74 min at 55°C. The melting temperatures of mutant DGAS-B and wild-type DGAS are 54.23°C and 61.42°C, respectively) [Seo 2016]; 50 °C (half-life: 1686 min) [Tian 2018]; 55 °C (half-life: 408 min) [Tian 2018]; 60.8 °C (Tm-value) [Tian 2018]; 65.19 °C (melting temperature) [Chin 2020]; 61.4 °C (Tm-value) [Seo 2020]
Crystal structure in Deinococcus geothermalis: purified recombinant detagged DgAS, free and in complex with turanose, hanging drop vapor diffusion method, X-ray diffraction structure determination and analysis at 1.97-2.10 A resolution [Guerin 2012]
Cloning in Deinococcus geothermalis: gene dgas, DNA and amino acid sequence determination and analysis, expression of GST-tagged enzyme in Escherichia coli strain JM109 [Emond 2008a]; expression of GST-tagged DGAS in Escherichia coli strain BL21 [Jung 2009, Seo 2009]; His6-tagged enzyme expression in Escherichia coli strain MC1061 using a constitutive expression system [Seo 2012a]; gene dgas, expression of GST-tagged DGAS in Escherichia coli [Cho 2011]; expression of GST-tagged DgAS [Guerin 2012]; expression of GST-tagged ASase in Escherichia coli strain BL21 (DE3) [Kim 2011b]; gene dgas, recombinant expression of C-terminally His-tagged wild-type and mutant enzymes in Escherichia coli strain BL21(DE3) [Seo 2016]; expression inn Escherichia coli [Letona 2017]; expression in Escherichia coli [Rha 2019a]; heterologous expression of Deinococcus geothermalis amylosucrase in Corynebacterium glutamicum [Chin 2020]; codon-optimized and expressed in Escherichia coli BL21 (DE3) [Lee 2018]
Purification in Deinococcus geothermalis: recombinant GST-tagged enzyme from Escherichia coli strain JM109 by glutathione affinity chromatography [Emond 2008a]; recombinant GST-tagged DGAS from Escherichia coli strain BL21 by glutathione affinity chromatography [Jung 2009, Seo 2009]; recombinant His6-tagged enzyme from Escherichia coli strain MC1061by nickel affinity chromatography [Seo 2012a]; recombinant GST-tagged DGAS from Escherichia coli by glutathione affinity chromatography [Cho 2011]; recombinant GST-tagged DgAS by glutathione affinity chromatography, followed by proteolytic removal of the GST-tag [Guerin 2012]; recombinant GST-tagged ASase from Escherichia coli strain BL21 (DE3) by glutathione affinity chromatography, the tag is cleaved off by thrombin [Kim 2011b]; recombinant His-tagged wild-type and mutant enzymes from Escherichia coli strain BL21(DE3) by nickel affinity chromatography [Seo 2016]; Ni-NTA chromatography [Chin 2020]
Application in Deinococcus geothermalis: synthesis (the enzyme can be used for synthesis of salicin glycosides with sucrose serving as the glucopyranosyl donor and salicin as the acceptor molecule) [Jung 2009]; industry (the beta-carotene embedded amylose microparticles are prepared in one-step by utilizing the unique catalytic activity of amylosucrase from Deinococcus geothermalis, which synthesizes linear amylose chains using sucrose as the sole substrate. Synthesized amylose chains self-assembled with b-carotene to form well-defined spherical microparticles with an encapsulation yield of 65%. The synthetic method enables microparticle formation and beta-carotene encapsulation in one-step using amylosucrase and sucrose as the sole substrates, which indicates that the devised process may be cost-effective and suitable for industrial applications) [Letona 2017]; synthesis (the beta-carotene embedded amylose microparticles are prepared in one-step by utilizing the unique catalytic activity of amylosucrase from Deinococcus geothermalis, which synthesizes linear amylose chains using sucrose as the sole substrate. Synthesized amylose chains self-assembled with b-carotene to form well-defined spherical microparticles with an encapsulation yield of 65%. The synthetic method enables microparticle formation and beta-carotene encapsulation in one-step using amylosucrase and sucrose as the sole substrates, which indicates that the devised process may be cost-effective and suitable for industrial applications) [Letona 2017]; synthesis (isoquercitrin (quercetin-3-O-beta-D-glucopyranoside) has diverse biological functions, such as anti-oxidant and anticancer activity, but its use is limited by poor solubility and bioavailability. Enzymatically modified isoquercitrin (EMIQ) is a mixture of transglycosylated isoquercitrins that have better solubility and bioavailability than do quercetin and isoquercitrin. Amylosucrase (ASase), has transglycosylation activity to produce EMIQ. Both enzymes produce a variety of EMIQs including isoquercitrin, isoquercitrin-glucoside, isoquercitrin-diglucoside, and isoquercitrin-triglucoside. The enzyme has a higher bioconversion yield from isoquercitrin to EMIQ (97%). The yield of soquercitrin-triglucoside, which is the most bioavailable form is 46%. The enzyme can be used to synthesize EMIQ in a simple and specific process) [Rha 2019a]; synthesis (transglycosylation reactions with amylosucrase from Deinococcus geothermalis constitute an efficient and economical method to produce alpha-glucosyl flavonoids) [Rha 2019b]
Application in Deinococcus geothermalis: industry (the enzyme has great industrial potential owing to its multifunctional activities, including transglucosylation, polymerization, and isomerization) [Chin 2020]; biotechnology (amylosucrase has great potential in the biotechnology and food industries, due to its multifunctional enzyme activities. It can synthesize alpha-1,4-glucans, like amylose, from sucrose as a sole substrate. It can also utilize various other molecules as acceptors. In addition, amylosucrase produces sucrose isomers such as turanose and trehalulose. It also efficiently synthesizes modified starch with increased ratios of slow digestive starch and resistant starch, and glucosylated functional compounds with increased water solubility and stability. It produces turnaose more efficiently than other carbohydrate-active enzymes. Amylose synthesized by amylosucrase forms microparticles and these can be utilized as biocompatible materials with various bio-applications, including drug delivery, chromatography, and bioanalytical sciences) [Seo 2020]; drug development (amylosucrase has great potential in the biotechnology and food industries, due to its multifunctional enzyme activities. It can synthesize alpha-1,4-glucans, like amylose, from sucrose as a sole substrate. It can also utilize various other molecules as acceptors. In addition, amylosucrase produces sucrose isomers such as turanose and trehalulose. It also efficiently synthesizes modified starch with increased ratios of slow digestive starch and resistant starch, and glucosylated functional compounds with increased water solubility and stability. It produces turnaose more efficiently than other carbohydrate-active enzymes. Amylose synthesized by amylosucrase forms microparticles and these can be utilized as biocompatible materials with various bio-applications, including drug delivery, chromatography, and bioanalytical sciences) [Seo 2020]; food industry (amylosucrase has great potential in the biotechnology and food industries, due to its multifunctional enzyme activities. It can synthesize alpha-1,4-glucans, like amylose, from sucrose as a sole substrate. It can also utilize various other molecules as acceptors. In addition, amylosucrase produces sucrose isomers such as turanose and trehalulose. It also efficiently synthesizes modified starch with increased ratios of slow digestive starch and resistant starch, and glucosylated functional compounds with increased water solubility and stability. It produces turnaose more efficiently than other carbohydrate-active enzymes. Amylose synthesized by amylosucrase forms microparticles and these can be utilized as biocompatible materials with various bio-applications, including drug delivery, chromatography, and bioanalytical sciences) [Seo 2020]
Application in Deinococcus geothermalis: synthesis (amylosucrase has great potential in the biotechnology and food industries, due to its multifunctional enzyme activities. It can synthesize alpha-1,4-glucans, like amylose, from sucrose as a sole substrate. It can also utilize various other molecules as acceptors. In addition, amylosucrase produces sucrose isomers such as turanose and trehalulose. It also efficiently synthesizes modified starch with increased ratios of slow digestive starch and resistant starch, and glucosylated functional compounds with increased water solubility and stability. It produces turnaose more efficiently than other carbohydrate-active enzymes. Amylose synthesized by amylosucrase forms microparticles and these can be utilized as biocompatible materials with various bio-applications, including drug delivery, chromatography, and bioanalytical sciences) [Seo 2020]; synthesis (immobilization enhances the efficiency of the glycosylation reaction and is therefore considered effective for industrial application in sustainable production of dihydroxybenzene glucosides) [Lee 2018]
Names used in Deinococcus geothermalis: DGAS [Emond 2008a, Jung 2009, Seo 2009, Cho 2011, Guerin 2012, Seo 2016, Seo 2020]; the enzyme belongs to the glycoside-hydrolase, GH, family 13 [Emond 2008a]; ASASE [Jung 2009, Seo 2012a, Cho 2011, Kim 2011b, Seo 2016, Tian 2018, Rha 2019b, Chin 2020]; the enzyme is a member of family 13 of the glycoside hydrolases [Jung 2009]

Protein in Neisseria perflava: studied in [Feingold 1957, Okada 1974, MacKenzie 1977, MacKenzie 1978, Tao 1988, Okada 1973]
Natural substrates and products in Neisseria perflava: sucrose + (1,4-alpha-D-glucosyl)n -> D-fructose + (1,4-alpha-D-glucosyl)n+1 (involved in biosynthesis of amylopectin-glycogen type polysaccharide) [Okada 1974]; sucrose + (1,4-alpha-D-glucosyl)n -> D-fructose + (1,4-alpha-D-glucosyl)n+1 (constitutive enzyme) [MacKenzie 1977, MacKenzie 1978]
Substrates and products in Neisseria perflava: sucrose + (1,4-alpha-D-glucosyl)n -> D-fructose + (1,4-alpha-D-glucosyl)n+1 (alpha-D-galactopyranosyl-beta-D-fructofuranoside, i.e. galsucrose can replace sucrose, no activity with beta-D-fructofuranosyl-alpha-D-xyloside, i.e. xylsucrose, melibiose and raffinose) [Feingold 1957]; sucrose + (1,4-alpha-D-glucosyl)n -> D-fructose + (1,4-alpha-D-glucosyl)n+1 (no activity with melezitose) [Feingold 1957, Okada 1974]; sucrose + (1,4-alpha-D-glucosyl)n -> D-fructose + (1,4-alpha-D-glucosyl)n+1 (needs mussel or sweet corn glycogen, or corn amylopectin as primer molecule, sucrose alone is no substrate, beta-D-galactosylsucrose can replace sucrose) [Okada 1974]; sucrose + (1,4-alpha-D-glucosyl)n -> D-fructose + (1,4-alpha-D-glucosyl)n+1 (needs glucan from Neisseria sp. as primer molecule) [Okada 1974]; sucrose + (1,4-alpha-D-glucosyl)n -> D-fructose + (1,4-alpha-D-glucosyl)n+1 (transfers glucose to growing alpha-1,4-glucan chains) [MacKenzie 1977]; sucrose + (1,4-alpha-D-glucosyl)n -> D-fructose + (1,4-alpha-D-glucosyl)n+1 (needs glucan from Neisseria sp. as primer molecule; product: highly branched) [MacKenzie 1978]; sucrose + (1,4-alpha-D-glucosyl)n -> D-fructose + (1,4-alpha-D-glucosyl)n+1 (no activity with 3-deoxysucrose and alpha-D-allopyranosyl beta-fructofuranoside; product: glycogen-like polysaccharide) [Tao 1988]; sucrose + (1,4-alpha-D-glucosyl)n -> D-fructose + (1,4-alpha-D-glucosyl)n+1 (alpha-D-glucopyranosyl fluoride can replace sucrose) [Okada 1973]
Activators (+) in Neisseria perflava: no ADP, UDP, ADPglucose or UDPglucose involved [Okada 1974]
Inhibitors (-) in Neisseria perflava: D-fructose (competitive inhibition) [MacKenzie 1977, MacKenzie 1978]; sucrose (above 100 mM, substrate inhibition) [MacKenzie 1977]; Tris-HCl buffer [MacKenzie 1977]; 4,6-Dideoxysucrose (noncompetitive inhibition) [Tao 1988]; 6-Deoxy-6-fluorosucrose (competitive inhibition) [Tao 1988]; 6-Deoxysucrose (competitive inhibition) [Tao 1988]; not inhibited by C-3-modified sucrose derivatives [Tao 1988]
Ki in Neisseria perflava: 20 mM for D-fructose [MacKenzie 1977]; 29 mM for D-fructose [MacKenzie 1978]; 0.5 mM for 6-Deoxy-6-fluorosucrose [Tao 1988]; 6.2 mM for 6-Deoxysucrose [Tao 1988]
KM in Neisseria perflava: 17 mM for sucrose [Okada 1974]; 10 mM for sucrose [MacKenzie 1978]; 26.5 mM for sucrose [Tao 1988]
Specific activity in Neisseria perflava: 3.71 µmol/min/mg [Okada 1974]
Localisation in Neisseria perflava: soluble [Okada 1974, MacKenzie 1978]; in cells grown with sucrose, probably bound to polymerized product [MacKenzie 1977]; soluble (in cells grown without sucrose) [MacKenzie 1977]
pH optimum in Neisseria perflava: 6.7-7 [MacKenzie 1977]
Temperature optimum in Neisseria perflava: 30 °C (assay at) [Okada 1974]
Thermal stability in Neisseria perflava: 45 °C (inactivation within 10 min) [Okada 1974]
Stability in Neisseria perflava: rapid freezing or deep freezing inactivates [Okada 1974]
Storage in Neisseria perflava: 2-4°C, t1/2: 15-20 h [Okada 1974]; -20°C, several months, no loss of activity [MacKenzie 1977]

References:
[Feingold 1957] Feingold, D.S.; Avigad, G.; Hestrin, S. Enzymatic synthesis and reactions of a sucrose isomer alpha-D-galactopyranosyl-beta-D-fructofuranoside (1957), J. Biol. Chem., 224, 295-307.
[Okada 1974] Okada, G.; Hehre, E.J. New studies on amylosucrase, a bacterial alpha-D-glucosylase that directly converts sucrose to a glycogen-like alpha-glucan (1974), J. Biol. Chem., 249, 126-135.
[MacKenzie 1977] MacKenzie, C.R.; Johnson, K.G.; McDonald, I.J. Glycogen synthesis by amylosucrase from Neisseria perflava (1977), Can. J. Microbiol., 23, 1303-1307.
[MacKenzie 1978] MacKenzie, C.R.; McDonald, I.J.; Johnson, K.G. Glycogen metabolism in the genus Neisseria: synthesis from sucrose by amylosucrase (1978), Can. J. Microbiol., 24, 357-362.
[Tao 1988] Tao, B.Y.; Reilly, P.J.; Robyt, J.F. Neisseria perflava amylosucrase: characterization of its product polysaccharide and a study of its inhibition by sucrose derivatives (1988), Carbohydr. Res., 181, 163-174.
[Okada 1973] Okada, G.; Hehre, E.J. De novo synthesis of glycosidic linkages by glycosylases: utilization of alpha-D-glucopyranosyl fluoride by amylosucrase (1973), Carbohydr. Res., 26, 240-243.
[Emond 2008a] Emond, S.; Mondeil, S.; Jaziri, K.; Andre, I.; Monsan, P.; Remaud-Simeon, M.; Potocki-Veronese, G. Cloning, purification and characterization of a thermostable amylosucrase from Deinococcus geothermalis (2008), FEMS Microbiol. Lett., 285, 25-32.
[Jung 2009] Jung, J.H.; Seo, D.H.; Ha, S.J.; Song, M.C.; Cha, J.; Yoo, S.H.; Kim, T.J.; Baek, N.I.; Baik, M.Y.; Park, C.S. Enzymatic synthesis of salicin glycosides through transglycosylation catalyzed by amylosucrases from Deinococcus geothermalis and Neisseria polysaccharea (2009), Carbohydr. Res., 344, 1612-1619.
[Seo 2009] Seo, D.; Jung, J.; Ha, S.; Song, M.; Cha, J.; Yoo, S.; Kim, T.; Baek, N.; Park, C. Highly selective biotransformation of arbutin to arbutin-alpha-glucoside using amylosucrase from Deinococcus geothermalis DSM 11300 (2009), J. Mol. Catal. B, 60, 113-118.
[Seo 2012a] Seo, D.H.; Jung, J.H.; Ha, S.J.; Cho, H.K.; Jung, D.H.; Kim, T.J.; Baek, N.I.; Yoo, S.H.; Park, C.S. High-yield enzymatic bioconversion of hydroquinone to alpha-arbutin, a powerful skin lightening agent, by amylosucrase (2012), Appl. Microbiol. Biotechnol., 94, 1189-1197.
[Cho 2011] Cho, H.K.; Kim, H.H.; Seo, D.H.; Jung, J.H.; Park, J.H.; Baek, N.I.; Kim, M.J.; Yoo, S.H.; Cha, J.; Kim, Y.R.; Park, C.S. Biosynthesis of (+)-catechin glycosides using recombinant amylosucrase from Deinococcus geothermalis DSM 11300 (2011), Enzyme Microb. Technol., 49, 246-253.
[Guerin 2012] Guerin, F.; Barbe, S.; Pizzut-Serin, S.; Potocki-Veronese, G.; Guieysse, D.; Guillet, V.; Monsan, P.; Mourey, L.; Remaud-Simeon, M.; Andre, I.; Tranier, S. Structural investigation of the thermostability and product specificity of amylosucrase from the bacterium Deinococcus geothermalis (2012), J. Biol. Chem., 287, 6642-6654.
[Liu 2012] Liu, M.; Wang, S.; Sun, T.; Su, J.; Zhang, Y.; Yue, J.; Sun, Z. Insight into the structure, dynamics and the unfolding property of amylosucrases: implications of rational engineering on thermostability (2012), PLoS ONE, 7, e40441.
[Kim 2011b] Kim, H.; Jung, J.; Seo, D.; Ha, S.; Yoo, S.; Kim, C.; Park, C. Novel enzymatic production of trehalose from sucrose using amylosucrase and maltooligosyltrehalose synthase-trehalohydrolase (2011), World J. Microbiol. Biotechnol., 27, 2851-2856.
[Seo 2016] Seo, D.H.; Jung, J.H.; Jung, D.H.; Park, S.; Yoo, S.H.; Kim, Y.R.; Park, C.S. An unusual chimeric amylosucrase generated by domain-swapping mutagenesis (2016), Enzyme Microb. Technol., 86, 7-16.
[Tian 2018] Tian, Y.; Xu, W.; Zhang, W.; Zhang, T.; Guang, C.; Mu, W. Amylosucrase as a transglucosylation tool From molecular features to bioengineering applications (2018), Biotechnol. Adv., 36, 1540-1552 .
[Letona 2017] Letona, C.A.M.; Park, C.S.; Kim, Y.R. Amylosucrase-mediated ?-carotene encapsulation in amylose microparticles (2017), Biotechnol. Prog., 33, 1640-1646 .
[Rha 2019a] Rha, C.S.; Choi, J.M.; Jung, Y.S.; Kim, E.R.; Ko, M.J.; Seo, D.H.; Kim, D.O.; Park, C.S. High-efficiency enzymatic production of alpha-isoquercitrin glucosides by amylosucrase from Deinococcus geothermalis (2019), Enzyme Microb. Technol., 120, 84-90 .
[Rha 2019b] Rha, C.S.; Jung, Y.S.; Seo, D.H.; Kim, D.O.; Park, C.S. Site-specific alpha-glycosylation of hydroxyflavones and hydroxyflavanones by amylosucrase from Deinococcus geothermalis (2019), Enzyme Microb. Technol., 129, 109361 .
[Chin 2020] Chin, Y.; Jang, S.; Shin, H.; Kim, T.; Kim, S.; Park, C.; Seo, D. Heterologous expression of Deinococcus geothermalis amylosucrase in Corynebacterium glutamicum for luteolin glucoside production (2020), Enzyme Microb. Technol., 135, 109505 .
[Seo 2020] Seo, D.H.; Yoo, S.H.; Choi, S.J.; Kim, Y.R.; Park, C.S. Versatile biotechnological applications of amylosucrase, a novel glucosyltransferase (2020), Food Sci. Biotechnol., 29, 1-16 .
[Lee 2018] Lee, H.S.; Kim, T.S.; Parajuli, P.; Pandey, R.P.; Sohng, J.K. Sustainable production of dihydroxybenzene glucosides using immobilized amylosucrase from Deinococcus geothermalis (2018), J. Microbiol. Biotechnol., 28, 1447-1456 .
[Jang 2018] Jang, S.W.; Cho, C.H.; Jung, Y.S.; Rha, C.; Nam, T.G.; Kim, D.O.; Lee, Y.G.; Baek, N.I.; Park, C.S.; Lee, B.H.; Lee, S.Y.; Shin, H.S.; Seo, D.H. Enzymatic synthesis of ?-flavone glucoside via regioselective transglucosylation by amylosucrase from Deinococcus geothermalis (2018), PLoS ONE, 13, e0207466 .